Organism: Staphylococcus aureus (strain USA300)

Sub-pathway: S-methyl-5-thio-alpha-D-ribose 1-phosphate from S-methyl-5'-thioadenosine (hydrolase route)
Step 1 of 2: 5'-methylthioadenosine/S-adenosylhomocysteine nucleosidase, gene mtnN (SAUSA300_1558), UniProt Q2FGC5, EC 3.2.2.9
  S-adenosyl-L-homocysteine + H2O = S-(5-deoxy-D-ribos-5-yl)-L-homocysteine + adenine [RHEA:17805]
  S-methyl-5'-thioadenosine + H2O = 5-(methylsulfanyl)-D-ribose + adenine [RHEA:13617]
  5'-deoxyadenosine + H2O => 5-deoxy-D-ribose + adenine [RHEA:29859]
  Evidence for the pathway: by sequence model

Pathway: L-methionine biosynthesis via salvage pathway (amino-acid biosynthesis) in Staphylococcus aureus (strain USA300).
